The Conserved Response of chickens to NDV infection
Conserved, breed-dependent, and subline-dependent innate immune responses of Fayoumi and Leghorn chicken embryos to Newcastle disease virus infection. Megan A. Schilling, et al. Sci Rep. 2019;9:7209. PMC6510893, F5

The Conserved Response of chickens to NDV infection. The gene network, including the five core genes upregulated in response to NDV, and the top Disease & Function, the antiviral response, is shown. The data were analyzed through the use of IPA (QIAGEN Inc., https://www.qiagenbioinformatics.com/products/ingenuity-pathway-analysis). The red color demonstrates the average upregulation of the genes, the light grey are the gene-gene interactions (solid = direct, dashed = indirect) the orange color shows activation of that pathway, the dark grey shows the effect is not predicted, and the yellow shows findings not consistent with downstream molecules.

Automatic matches of the figure's words to Homo sapiens gene names (unchecked): MX1, STAT1, SOCS1, IRF7, IRF1
